Sulfamerazine Predicted Metabolism Pathway (SMP0174727, PW176405)

Organism: Homo sapiens
Category: Metabolite Pathway / Metabolic

Description:
Metabolites of Sulfamerazine are predicted with biotransformer.

Proteins:
Cytochrome P450 3A4 (CYP3A4, P08684)

Compounds and other labels in the diagram:
Liver; Sulfamerazine

References:
PMID 35536252, PMID 11181494, PMID 3460094, PMID 3267210